C4 photosynthetic carbon assimilation cycle, PEPCK type

9 reactions in ModelSEED biochemistry, ordered through shared intermediates.

1. carbonate hydro-lyase (carbon-dioxide-forming) (rxn00102): H+ + H2CO3 <=> H2O + CO2. EC 4.2.1.1; dG'0 0.8 +/- 0.0 kcal/mol (Group contribution)
2. (S)-Malate:NADP+ oxidoreductase(oxaloacetate-decarboxylating) (rxn00161): NADP + L-Malate <=> NADPH + CO2 + Pyruvate. EC 1.1.1.40
3. ATP:pyruvate,phosphate phosphotransferase (rxn00151): ATP + Phosphate + Pyruvate <=> PPi + AMP + Phosphoenolpyruvate + H+. EC 2.7.9.1; dG'0 3.9 +/- 1.5 kcal/mol (openTECR)
4. phosphate:oxaloacetate carboxy-lyase (phosphorylating) (rxn20508): Phosphoenolpyruvate + H2CO3 => Phosphate + Oxaloacetate. EC 4.1.1.31; dG'0 -8.3 +/- 1.5 kcal/mol (dGPredictor)
5. ATP:oxaloacetate carboxy-lyase (transphosphorylating;phosphoenolpyruvate-forming) (rxn00247): ATP + Oxaloacetate <=> ADP + CO2 + Phosphoenolpyruvate. EC 4.1.1.49
6. L-Alanine:2-oxoglutarate aminotransferase (rxn00191): 2-Oxoglutarate + L-Alanine <=> Pyruvate + L-Glutamate. EC 2.6.1.2; dG'0 0.2 +/- 0.2 kcal/mol (openTECR)
7. L-Aspartate:2-oxoglutarate aminotransferase (rxn00260): 2-Oxoglutarate + L-Aspartate <=> L-Glutamate + Oxaloacetate. EC 2.6.1.1; dG'0 1.1 +/- 0.1 kcal/mol (openTECR)
8. (S)-malate:NADP+ oxidoreductase (rxn00249): NADP + L-Malate <=> NADPH + Oxaloacetate + H+. EC 1.1.1.299, 1.1.1.82; dG'0 5.9 +/- 1.5 kcal/mol (dGPredictor)
9. unnamed reaction (rxn42170): PPi + AMP + H+ => ATP + Phosphate + Pyruvate. EC 2.7.9.1; dG'0 -290.1 +/- 1.5 kcal/mol (dGPredictor)

Classes: ; Generation of Precursor Metabolite and Energy

Contains: C4 photosynthetic carbon assimilation cycle, NADP-ME type; CO2 fixation into oxaloacetate (anaplerotic); L-alanine biosynthesis II; L-alanine degradation III; L-aspartate biosynthesis; L-aspartate degradation I